mmu-miR-1901
Mus musculus, miRTarBase

Content: experimentally tested microRNA to target interactions; genes are those of the organism named

Weak evidence from HITS-CLIP, PMID 21258322 (3):
- Ammecr1 (AMMECR nuclear protein 1)
- Lhx5 (LIM homeobox protein 5)
- Nudt5 (nudix hydrolase 5)
